A KEGG ortholog group

[Functional classification]
KEGG Orthology (KO) > Brite Hierarchies > Protein families: genetic information processing > Transcription factors
KEGG Orthology (KO) > Brite Hierarchies > Protein families: genetic information processing > Ubiquitin system
Transcription factors > Eukaryotic type > Zinc finger > Cys2His2 BTB-ZF factors
Ubiquitin system > Ubiquitin ligases (E3) > Multi subunit type E3 > Cul3 complex > Adoptor and target recognizing subunit (BTB)

The ortholog described above: zinc finger and BTB domain-containing protein 9
KEGG ortholog K10496
Symbol: ZBTB9

[Genes in model organisms]
Homo sapiens (human): ZBTB9
Mus musculus (house mouse): Zbtb9
Rattus norvegicus (rat): Zbtb9

[References]
Barcellos LF et al. High-density SNP screening of the major histocompatibility complex in systemic lupus erythematosus demonstrates strong evidence for independent susceptibility regions. PLoS Genet 5:e1000696 (2009) doi:10.1371/journal.pgen.1000696
